Curated chemical-gene interactions, Comparative Toxicogenomics Database
Organism: Canis lupus familiaris

The compound affects the expression of protein:
- ATP2A2, EGR1, GATA4, NAB1, SLC8A1 (PMID 18820026)

Interactions in context:
- [the compound co-treated with Enalapril] affects the expression of ATP2A2 protein (PMID 18820026)
- [the compound co-treated with Metoprolol] affects the expression of ATP2A2 protein (PMID 18820026)
- [the compound co-treated with Enalapril] affects the expression of EGR1 protein (PMID 18820026)
- [the compound co-treated with Metoprolol] affects the expression of EGR1 protein (PMID 18820026)
- [the compound co-treated with Enalapril] affects the expression of GATA4 protein (PMID 18820026)
- [the compound co-treated with Metoprolol] affects the expression of GATA4 protein (PMID 18820026)
- [the compound co-treated with Enalapril] affects the expression of NAB1 protein (PMID 18820026)
- [the compound co-treated with Metoprolol] affects the expression of NAB1 protein (PMID 18820026)
- [the compound co-treated with Enalapril] affects the expression of SLC8A1 protein (PMID 18820026)
- [the compound co-treated with Metoprolol] affects the expression of SLC8A1 protein (PMID 18820026)

Compound: Ranolazine (MeSH D000069458)
